Reaction: NADH + a 2-oxo acid = a (2S)-2-hydroxycarboxylate + NAD(+)
Not balanced or not checked.
Compounds:
- NADH (MNXM10; chebi:57945), C21H27N7O14P2, charge -2, SMILES NC(=O)C1=CN([C@@H]2O[C@H](COP(=O)([O-])OP(=O)([O-])OC[C@H]3O[C@@H](N4C=NC5=C4N=CN=C5N)[C@H](O)[C@@H]3O)[C@@H](O)[C@H]2O)C=CC1
- a 2-oxo acid (named as in the source reaction)
- a (2S)-2-hydroxycarboxylate (MNXM732790; chebi:58123), C2H2O3*, charge -1, SMILES [*][C@H](O)C(=O)[O-]
- NAD(+) (MNXM8; chebi:57540), C21H26N7O14P2, charge -1, SMILES NC(=O)C1=CC=C[N+]([C@@H]2O[C@H](COP(=O)([O-])OP(=O)([O-])OC[C@H]3O[C@@H](N4C=NC5=C4N=CN=C5N)[C@H](O)[C@@H]3O)[C@@H](O)[C@H]2O)=C1

The same reaction in each source database:
- KEGG: (S)-2-Hydroxyacid + NAD+ <=> 2-Oxo acid + NADH + H+
- MetaCyc: a (2S)-2-hydroxycarboxylate + NAD+ <=> a 2-oxo carboxylate + NADH + H+

Names: (2S)-2-hydroxycarboxylate:NAD+ oxidoreductase; L-2-hydroxycarboxylate dehydrogenase (NAD(+)); L-2-hydroxycarboxylate dehydrogenase [NAD(P)(+)]
EC numbers: 1.1.1.337 (L-2-hydroxycarboxylate dehydrogenase (NAD(+))); 1.1.1.375 (L-2-hydroxycarboxylate dehydrogenase [NAD(P)(+)])
Source identifiers: KEGG R10189, MetaCyc RXN-13927
MetaNetX MNXR113554
